Organism: Homo sapiens
Modification: phosphorylation

Substrates and sites (the sources may list a subunit or partner of the modifying enzyme):
1. ACACA: Ser2 [KEA; PMID 11052978, 2900138]; Ser22 [HPRD, KEA; PMID 11052978, 18212344, 18669648, 18707149, 18767875, 19651622, 20068231, 20166139, 2900138]; Ser23 [HPRD; PMID 11052978, 18212344, 18669648, 18707149, 18767875, 19651622, 20068231, 20166139, 2900138]; Ser80 [HPRD, KEA, PhosphoSite, SIGNOR; PMID 18212344, 18669648, 18707149, 18767875, 19651622, 20068231, 20166139, 2900138, 7907095, 11052978, 12015362, 29899443]; Ser117 [HPRD, KEA, PhosphoSite, phosphoELM; PMID 11052978, 18212344, 18669648, 18707149, 18767875, 19651622, 20068231, 20166139, 2900138]; Ser1123 [KEA; PMID 2900138, 7907095]; Ser1138 [KEA; PMID 7915280]; Ser1143 [KEA; PMID 2900138, 7907095]; Ser1158 [KEA; PMID 7915280]; Ser1201 [KEA; PMID 2900138, 7907095]; Ser1216 [KEA; PMID 7915280]; Ser1238 [KEA; PMID 2900138, 7907095]; Ser1253 [KEA; PMID 7915280]
2. ACACB: Ser221 [KEA; PMID 12488245]; Ser222 [HPRD, KEA, PhosphoSite, SIGNOR, phosphoELM; PMID 12413941, 14532170, 14613924, 20166139, 9148944]
3. ACSS2: Ser659 [SIGNOR; PMID 28820290]
4. ALDH2: Thr356 [SIGNOR; PMID 30375985]
5. AMOTL1: Ser793 [PhosphoSite, SIGNOR; PMID 25373897]
6. ARMC10: Ser45 [PhosphoSite, SIGNOR; PMID 30631047]
7. ATG9A: Ser761 [PhosphoSite, SIGNOR; PMID 25266655]
8. BAIAP2: Ser366 [HPRD, PhosphoSite, SIGNOR, phosphoELM; PMID 19933840, 22137581]
9. CASP6: Ser257 [KEA; PMID 15273717]
10. CCNY: Ser326 [SIGNOR; PMID 32723157]
11. CD274: Ser283 [PhosphoSite]
12. CDC27: Ser379 [PhosphoSite, SIGNOR; PMID 22137581]; Ser385 [PhosphoSite]
13. CFTR: Ser737 [HPRD, PhosphoSite, SIGNOR, phosphoELM; PMID 19095655]; Ser768 [SIGNOR; PMID 19095655]
14. CHKA: Ser279 [SIGNOR; PMID 34929314]
15. CRTC2: Ser170 [SIGNOR; PMID 21892142]; Ser171 [SIGNOR, dbPTM; PMID 16148943, 16308421, 20577053, 15454081, 16817901, 18626018]
16. CRY1: Ser71 [SIGNOR; PMID 19833968, 21892142]; Ser280 [SIGNOR; PMID 19833968]
17. CSNK1E: Ser389 [HPRD, KEA, PhosphoSite, SIGNOR, phosphoELM; PMID 17525164]
18. CTBP1: Ser158 [SIGNOR; PMID 23291169]
19. CTH: Ser346 [SIGNOR; PMID 37922764]; Thr355 [SIGNOR; PMID 37922764]
20. DNMT1: Ser714 [SIGNOR; PMID 28143904]
21. DUSP1: Ser334 [PhosphoSite, REACH, RLIMS-P, SIGNOR; PMID 25799226]
22. EEF2K: Ser78 [HPRD, KEA, PhosphoSite, SIGNOR, phosphoELM; PMID 14709557, 15024086]; Ser366 [HPRD, KEA, SIGNOR; PMID 11171059, 11500364, 14709557, 15024086]; Ser398 [HPRD, KEA, PhosphoSite, SIGNOR, dbPTM, phosphoELM; PMID 14709557, 15024086, 22669845]
23. EP300: Ser89 [KEA, dbPTM; PMID 11020388, 12379484, 12590608, 15006641, 11518699]
24. EPM2A: Ser25 [SIGNOR, dbPTM; PMID 21728993]
25. FH: Ser75 [PhosphoSite, SIGNOR, Sparser; PMID 28628081, 29930302]
26. FOXO3: Thr179 [PhosphoSite, SIGNOR, dbPTM; PMID 17711846]; Ser399 [PhosphoSite, SIGNOR, dbPTM; PMID 17711846]; Ser413 [PhosphoSite, SIGNOR, dbPTM; PMID 17711846, 22848740]; Ser555 [PhosphoSite, SIGNOR, dbPTM; PMID 17711846, 21329882]; Ser588 [PhosphoSite, SIGNOR, dbPTM; PMID 17711846]; Ser626 [PhosphoSite, SIGNOR, dbPTM; PMID 17711846]
27. GAPDH: Ser122 [SIGNOR; PMID 26626483]
28. GBF1: Thr1337 [HPRD, PhosphoSite, SIGNOR, Sparser; PMID 18063581, 24728583]
29. GLI1: Ser102 [PhosphoSite, SIGNOR; PMID 26190112]; Ser408 [PhosphoSite, SIGNOR; PMID 26190112, 26843621]; Thr1074 [PhosphoSite, SIGNOR; PMID 26190112]
30. GYS1: Ser8 [SIGNOR; PMID 22233421]
31. GYS2: Ser8 [SIGNOR; PMID 22233421]
32. HAS2: Thr110 [PhosphoSite, SIGNOR; PMID 21228273]
33. HAT1: Ser190 [PhosphoSite, SIGNOR; PMID 28143904]
34. HDAC5: Ser259 [PhosphoSite, SIGNOR, dbPTM; PMID 21892142, 11114197, 18184930, 18332134]; Ser260 [HPRD, PhosphoSite, phosphoELM]; Ser498 [PhosphoSite, SIGNOR, dbPTM; PMID 21892142, 11114197, 18184930, 18332134]; Ser499 [HPRD, PhosphoSite, phosphoELM]
35. HDAC7: Ser155 [SIGNOR; PMID 21892142]; Ser358 [SIGNOR; PMID 21892142]
36. HIPK2: Thr119 [PhosphoSite, REACH, SIGNOR; PMID 28060750, 23871434]; Ser121 [PhosphoSite, SIGNOR; PMID 23871434]; Thr1114 [PhosphoSite]; Thr1116 [SIGNOR; PMID 23871434]
37. HNF4A: Ser291 [KEA; PMID 12740371]; Ser303 [SIGNOR; PMID 12740371]; Ser313 [HPRD, KEA, PhosphoSite, SIGNOR, dbPTM, phosphoELM; PMID 12740371]; Ser343 [KEA; PMID 12740371]
38. IKBKB: Ser177 [HPRD, PhosphoSite, SIGNOR, phosphoELM; PMID 21673972]; Ser181 [HPRD, PhosphoSite, SIGNOR, phosphoELM; PMID 21673972]
39. IRS1: Ser794 [HPRD, KEA, PhosphoSite, REACH, RLIMS-P, SIGNOR, Sparser, dbPTM, phosphoELM; PMID 12624099, 12006586, 15134808, 22207502, 22869320, 22970990, 24841198]
40. KCNA5: Ser559 [SIGNOR; PMID 30279167]; Ser592 [PhosphoSite, SIGNOR; PMID 30279167]
41. KLC1: Ser521 [dbPTM; PMID 18669648, 20074060]; Ser524 [dbPTM; PMID 18669648, 20074060]
42. KLC2: Ser582 [HPRD, PhosphoSite, SIGNOR, phosphoELM; PMID 21725060]
43. KLC4: Ser590 [PhosphoSite]
44. KPNA2: Ser105 [SIGNOR; PMID 15342649]
45. LIPE: Ser400 [KEA; PMID 2165906]; Ser565 [KEA; PMID 15033481, 16188906]; Ser855 [SIGNOR; PMID 9636039]
46. MAPT: Ser214 [SIGNOR; PMID 21204788]; Thr231 [PhosphoSite, SIGNOR; PMID 21204788]; Ser262 [PhosphoSite, SIGNOR; PMID 21204788]; Ser352 [SIGNOR; PMID 21204788]; Ser396 [PhosphoSite, SIGNOR; PMID 21204788]; Ser420 [SIGNOR; PMID 21204788]
47. MCU: Ser57 [SIGNOR; PMID 30858581]
48. MFF: Ser155 [SIGNOR; PMID 26816379]; Ser172 [PhosphoSite, SIGNOR, Sparser; PMID 26816379, 32714603]
49. MTOR: Ser1261 [SIGNOR; PMID 31186373]
50. NEDD4L: Ser795 [PhosphoSite, SIGNOR; PMID 21501591]
51. NOS3: Thr495 [SIGNOR; PMID 24379783]; Ser1177 [HPRD, KEA, PhosphoSite, REACH, SIGNOR, phosphoELM; PMID 10376603, 11696579, 12446767, 12791703, 16043647, 16126727, 11729179, 18303014, 21597006]
52. NR2C2: Ser351 [SIGNOR; PMID 21478464]
53. PAK2: Ser20 [HPRD, PhosphoSite, SIGNOR; PMID 22137581]
54. PAQR3: Thr32 [PhosphoSite, SIGNOR; PMID 26834238]
55. PARP1: Ser177 [PhosphoSite]
56. PDHA1: Ser295 [PhosphoSite, SIGNOR; PMID 33022274]; Ser314 [PhosphoSite, SIGNOR; PMID 33022274]
57. PFKFB2: Ser466 [HPRD, KEA, PhosphoSite, SIGNOR, dbPTM, phosphoELM; PMID 12853467, 17924679, 18669648, 18767875, 19413330, 19651622, 20068231, 1322130, 11069105, 20640476, 19690332]
58. PFKFB3: Ser461 [KEA, SIGNOR, dbPTM; PMID 12065600, 9836440, 18669648, 19690332]
59. PHKA1: Ser1018 [KEA; PMID 10487978, 10937878, 2108025]; Ser1020 [KEA; PMID 10937878, 2108025]
60. PIKFYVE: Ser307 [SIGNOR; PMID 23905686]
61. PINK1: Ser228 [PhosphoSite]; Ser284 [PhosphoSite]; Ser495 [PhosphoSite, REACH, RLIMS-P; PMID 29284690, 30290272, 33343399]
62. PLD1: Ser505 [PhosphoSite, SIGNOR; PMID 20231899]
63. PPARGC1A: Thr178 [SIGNOR; PMID 17609368, 20640476]; Ser539 [SIGNOR; PMID 17609368, 20640476]
64. PPP1R12C: Ser452 [HPRD, PhosphoSite, SIGNOR; PMID 22137581]
65. PPP1R3C: Ser33 [PhosphoSite, SIGNOR; PMID 19171932]
66. PRKAA1: Thr183 [KEA; PMID 14511394, 14614828, 14985505, 15980064, 8910387]; Thr198 [KEA; PMID 14511394, 14614828, 14985505, 15980064, 8910387]
67. [this protein]: Thr172 [KEA; PMID 10642499]
68. PROX1: Ser79 [SIGNOR; PMID 36433955]
69. PRPS1: Ser180 [PhosphoSite, SIGNOR; PMID 29074724]
70. PRPS2: Ser180 [SIGNOR; PMID 29074724]
71. RAF1: Ser259 [KEA, PhosphoSite, SIGNOR; PMID 10576742, 11971957, 11997508, 12801936]; Ser621 [HPRD, KEA, PhosphoSite, SIGNOR, phosphoELM; PMID 11971957, 19007248, 19651622, 20068231, 20166139, 9091312, 9710607]
72. RB1: Ser811 [SIGNOR; PMID 19217427]
73. RBBP7: Ser314 [SIGNOR; PMID 28143904]
74. REEP1: Ser152 [PhosphoSite]
75. REEP2: Ser150 [PhosphoSite]
76. RPTOR: Ser722 [HPRD, PhosphoSite, SIGNOR, Sparser, dbPTM, phosphoELM; PMID 18439900, 18722121, 21981278, 18220336, 18669648, 19369195, 19413330]; Ser792 [SIGNOR, dbPTM; PMID 18439900]
77. RRN3: Ser635 [PhosphoSite, SIGNOR; PMID 19815529]
78. SCN5A: Thr101 [PhosphoSite, SIGNOR; PMID 30759345, 33410863]
79. SIRT7: Thr153 [PhosphoSite, SIGNOR; PMID 27511885]
80. SLC12A1: Ser122 [SIGNOR; PMID 17341212]
81. SLC12A2: Ser77 [PhosphoSite, SIGNOR; PMID 24702155]
82. SLC9A3: Ser555 [SIGNOR; PMID 38047302]; Ser563 [SIGNOR; PMID 38047302]
83. SLC9A5: Ser575 [PhosphoSite]; Ser577 [PhosphoSite]; Ser618 [PhosphoSite]; Ser620 [PhosphoSite]; Ser851 [PhosphoSite]; Ser853 [PhosphoSite]; Ser855 [PhosphoSite]; Ser856 [PhosphoSite]
84. SREBF1: Ser396 [SIGNOR, Sparser; PMID 21459323, 23825667]
85. TBC1D1: Ser237 [PhosphoSite, SIGNOR, Sparser; PMID 17995453, 27826658]; Thr596 [PhosphoSite]
86. TFAP2A: Ser219 [PhosphoSite, REACH, SIGNOR; PMID 22561688]
87. TP53: Ser15 [REACH, RLIMS-P, SIGNOR; PMID 15866171, 23476055, 23589839]
88. TP53BP1: Ser1317 [PhosphoSite]
89. TSC2: Thr1330 [dbPTM; PMID 14651849]; Ser1387 [PhosphoSite, REACH, SIGNOR; PMID 16959574, 30250195]; Ser1448 [dbPTM; PMID 14651849]
90. TXNIP: Ser308 [PhosphoSite, SIGNOR; PMID 23453806]
91. ULK1: Ser317 [SIGNOR; PMID 19584320, 21205641]; Ser556 [SIGNOR; PMID 19584320, 21205641]; Ser638 [HPRD, PhosphoSite, SIGNOR, phosphoELM; PMID 19584320, 21205641]
92. VASP: Thr278 [SIGNOR; PMID 17082196]; Ser322 [SIGNOR; PMID 21945940]
93. YAP1: Ser94 [PhosphoSite, SIGNOR, Sparser; PMID 29366442, 32271880, 25751140]
94. YBX2: Thr115 [SIGNOR; PMID 37860762]
95. ZNF692: Ser470 [SIGNOR; PMID 17097062]

Enzyme: PRKAA2
Protein name: 5'-AMP-activated protein kinase catalytic subunit alpha-2